CAZyme families acting on xylan;beta-glucan;chitin

Family to substrate map curated by dbCAN from CAZy.

CBM54: Binding to xylan, yeast cell wall glucan and chitin shown in Dvortsov et al., Microbiology UK (2009) in press.; acts on xylan, yeast cell wall glucan and chitin